YAP1 regulon (part 2 of 10)
Saccharomyces cerevisiae S288c, YEASTRACT+

Systematic name: YML007W
Product: DNA-binding transcription factor YAP1
Targets: 6380 genes: 751 with DNA binding evidence, 6356 with expression evidence, 727 with both
Sign: positive means that the factor raises the gene's expression

RT-PCR - wt vs TF mutant (indirect evidence; Orumets 2012, PMID 22009669). Strain S288c. Condition: glucose-limited chemostat. Genes positively regulated (4):
CYS4, GSH1, YAP1, GSH2

Microarray analysis - wt vs TF mutant (indirect evidence; Uluisik 2011, PMID 22114689). Strain BY4741. Condition: 20 mM boric acid for 1h. Genes negatively regulated (7):
ADH5, ARO5, ARG4, GTO3, ARG1, ATG41, YBR032W

Microarray analysis - wt vs TF mutant (indirect evidence; Uluisik 2011, PMID 22114689). Strain BY4741. Condition: 20 mM boric acid for 1h. Genes positively regulated (10):
HSP30, YDR102C, RGI1, FMP48, YGR291C, HAP4, YLR217W, TMA10, ISF1, CIP1

RT-PCR - wt vs TF mutant (indirect evidence; Uluisik 2011, PMID 22114689). Strain BY4741. Condition: 50 mM boric acid for 1h. Genes positively regulated (1):
ATR1

RT-PCR - wt vs TF mutant (indirect evidence; Lavut 2012, PMID 22383896). Strain S288c. Condition: As(III) exposure. Genes positively regulated (1):
UFO1

RT-PCR - wt vs TF mutant (indirect evidence; Lavut 2012, PMID 22383896). Strain S288c. Condition: H2O2 treatment. Genes positively regulated (1):
UFO1

RT-PCR - wt vs TF mutant (indirect evidence; Lavut 2012, PMID 22383896). Strain S288c. Condition: UV. Genes positively regulated (1):
UFO1

RT-PCR - wt vs TF mutant (indirect evidence; Escoté 2012, PMID 22674736). Strain S288c. Condition: resveratrol stress. Genes positively regulated (3):
TRR1, TRX2, AHP1

RT-PCR - wt vs TF mutant (indirect evidence; Liu 2013, PMID 22703342). Strain S288c. Condition: YPD medium + H2O2. Genes negatively regulated (1):
COX5B

Western blot - wt vs TF mutant (indirect evidence; Liu 2013, PMID 22703342). Strain S288c. Condition: YPD medium + H2O2. Genes negatively regulated (1):
ROX1

RT-PCR - wt vs TF mutant (indirect evidence; Ferreira 2012, PMID 22745270). Strain S288c. Condition: SM medium + As (III). Genes positively regulated (1):
GSC2

Microarray analysis - wt vs TF mutant (indirect evidence; Weiner 2012, PMID 22912562). Strain S288c. Condition: YPD medium; mid-log phase. Genes positively regulated (8):
HSP31, AHP1, GSY2, RPM2, TSA1, SNZ1, YGP1, GRE2

Microarray analysis - wt vs TF mutant (indirect evidence; Weiner 2012, PMID 22912562). Strain S288c. Condition: YPD medium; mid-log phase. Genes negatively regulated (1):
FET4

RT-PCR - wt vs TF mutant (indirect evidence; Fujiwara 2013, PMID 23291433). Strain S288c. Condition: 100% O2. Genes positively regulated (1):
SRX1

RT-PCR - wt vs TF mutant (indirect evidence; Bleoanca 2013, PMID 23838012). Strain S288c. Condition: SC medium + EtOH 7.5%. Genes positively regulated (2):
TPS1, SOD1

RT-PCR - wt vs TF mutant (indirect evidence; Pimentel 2014, PMID 24486411). Strain S288c. Condition: 2 mM CoSO4. Genes positively regulated (6):
GPX2, TRR1, TRX2, GSH1, SOD1, PHO84

Microarray analysis - wt vs TF mutant (indirect evidence; Pimentel 2014, PMID 24486411). Strain S288c. Condition: 2 mM CoSO4. Genes positively regulated (3):
YHB1, SPL2, CYC1

RT-PCR - wt vs TF mutant (indirect evidence; Pimentel 2014, PMID 24486411). Strain S288c. Condition: 2 mM CoSO4. Genes negatively regulated (1):
FET4

Western blot - wt vs TF overexpression (indirect evidence; Berra 2014, PMID 24599794). Strain S288c. Condition: exponential phase. Genes positively regulated (1):
TPO1

lacZ - wt vs TF mutant (indirect evidence; Nussbaum 2014, PMID 25356557). Strain S288c. Condition: SC medium containing 2% glucose. Genes positively regulated (1):
HSF1

Luciferase - wt vs TF mutant (indirect evidence; Rietzschel 2015, PMID 25368382). Strain S288c. Condition: Cells were grown for 12h in SD medium supplemented with 1mM FeCl2. The luciferase activities were determined and normalized to protein concentration. Cells harboring the empty vector served as a control. Luciferase activities were determined in DELTAyap5 cells harboring plasmids pCCC1-LUX (CCC1 promoter) or pYRE-LUX (hybrid promoter that consists of the two YREs of the CCC1 promoter and the LEU1 cor. Genes positively regulated (1):
CCC1

RT-PCR - wt vs TF mutant (indirect evidence; Caetano 2015, PMID 26063801). Strain S288c. Condition: SC medium 25 microM CdCl2. Genes negatively regulated (2):
ARN2, TIS11

Western blot - wt vs TF mutant (indirect evidence; Caetano 2015, PMID 26063801). Strain S288c. Condition: SC medium 25 microM CdCl2. Genes negatively regulated (1):
FET4

RT-PCR - wt vs TF mutant (indirect evidence; Caetano 2015, PMID 26063801). Strain S288c. Condition: SC medium 25 microM CdCl2. Genes positively regulated (1):
ROX1

RT-PCR - wt vs TF mutant (indirect evidence; Mazzola 2015, PMID 26296316). Strain S288c. Condition: Strains were grown in SC medium. Genes positively regulated (2):
GPX2, TRX2

RT-PCR - wt vs TF mutant (indirect evidence; Mazzola 2015, PMID 26296316). Strain S288c. Condition: Strains were treated with 1 mM of CdCl2 for 30 min. Genes positively regulated (3):
SLT2, CHS1, RLM1

RNA-seq - wt vs TF mutant (indirect evidence; Zhang 2016, PMID 26389527). Strain S288c. Condition: SD medium + MMS. Genes positively regulated (17):
HBT1, RAD59, RAD28, FTR1, DAK2, GPG1, TRX2, GSH1, YKL202W, SRX1, TIS11, TSA1, FET3, GTO3, YOR338W, MOH1, ZTA1

RNA-seq - wt vs TF mutant (indirect evidence; Zhang 2016, PMID 26389527). Strain S288c. Condition: SD medium + MMS. Genes negatively regulated (17):
YDL085C-A, RPS29B, TIR1, RPL23B, RPL29, RPS23A, RNR4, RNR3, TIR3, IMA5, DAN1, GAT2, YOL014W, TIR4, CIN5, HES1, MIN7

Luciferase - wt vs TF mutant (indirect evidence; Suzuki 2017, PMID 27766356). Strain BY4741. Condition: Cells expressing pESC-HISDELTAGAL1/10 with a RNR3 promoter-linked luc2CP (unstable luciferase) gene grown in SD medium (with luciferin and no histidine), treated with 0.1 mM H2O2. Genes positively regulated (1):
TRX2

lacZ - wt vs TF mutant (indirect evidence; Natkańska 2017, PMID 27984092). Strain S288c. Condition: 2 h to 7% ethanol (2H). Genes negatively regulated (1):
HSP31

lacZ - wt vs TF mutant (indirect evidence; Natkańska 2017, PMID 27984092). Strain S288c. Condition: 0.5 mM methylglyoxal (2H). Genes positively regulated (1):
HSP31

lacZ - wt vs TF mutant (indirect evidence; Natkańska 2017, PMID 27984092). Strain S288c. Condition: 0.2 mM tert-butyl-OOH (2H). Genes positively regulated (1):
HSP31

lacZ - wt vs TF mutant (indirect evidence; Natkańska 2017, PMID 27984092). Strain S288c. Condition: 1.25 μM CdCl2 (2H). Genes positively regulated (1):
HSP31

RT-PCR - wt vs TF mutant (indirect evidence; Shedlovskiy 2017, PMID 28939771). Strain BY4741. Condition: YPDA medium (1% yeast extract, 2% peptone, 2% dextrose, 10 mg/L adenine) treated with 0.2 mM H2O2 (oxidative stress) for 240 and 480 min. Genes positively regulated (1):
CTT1

RT-PCR - wt vs TF mutant (indirect evidence; Shedlovskiy 2017, PMID 28939771). Strain BY4741. Condition: YPDA medium (1% yeast extract, 2% peptone, 2% dextrose, 10 mg/L adenine) treated with 0.2 mM H2O2 (oxidative stress) for 30 min. Genes positively regulated (1):
TRX2

RT-PCR - wt vs TF mutant (indirect evidence; Shedlovskiy 2017, PMID 28939771). Strain BY4741. Condition: YPDA medium (1% yeast extract, 2% peptone, 2% dextrose, 10 mg/L adenine) treated with 0.2 mM H2O2 (oxidative stress) for 60, 120, 240 and 480 min. Genes positively regulated (1):
TSA1

RT-PCR - wt vs TF mutant (indirect evidence; Wang 2017, PMID 29034432). Strain BY4742. Condition: 30mM glycolaldehyde (GA) during 2h. Genes positively regulated (1):
OSI1

RT-PCR - wt vs TF mutant (indirect evidence; Wang 2017, PMID 29034432). Strain BY4742. Condition: 30 mM furfural (FF) during 2h. Genes positively regulated (1):
OSI1

Northern blot - wt vs TF mutant (indirect evidence; Nakazawa 2018, PMID 29607878). Strain Shirakami kodama yeast (S. cerevisiae) IB1306 MATalpha ho. Condition: Cells grown in supplemented synthetic medium (SD, 0.67% yeast nitrogen base without amino acids, 2% glucose, and a supplement with amino acids). Genes positively regulated (1):
CTT1

Northern blot - wt vs TF mutant (indirect evidence; Nakazawa 2018, PMID 29607878). Strain Shirakami kodama yeast (S. cerevisiae) IB1306 MATalpha ho. Condition: Cells grown in supplemented synthetic medium (SD, 0.67% yeast nitrogen base without amino acids, 2% glucose, and a supplement with amino acids) treated with 0.3 mM H2O2 for 30 min at 30 .C (oxidative stress). Genes positively regulated (1):
CTT1

RT-PCR - wt vs TF mutant (indirect evidence; da Silva 2018, PMID 30025855). Strain BY4741. Condition: YPD + 2 mM arsenic. Genes positively regulated (9):
YCF1, NBP35, NFU1, NAR1, ISU2, GRX5, TAH18, ARR2, ARR3

Microarray analysis - wt vs TF mutant (indirect evidence; da Silva 2018, PMID 30025855). Strain BY4741. Condition: YPD + 2 mM arsenic. Genes negatively regulated (20):
CYC7, HEM14, GAT1, LEU1, BAT1, QDR2, COX5B, AAD10, MAE1, HMX1, ILV5, CAR2, FET4, YNL234W, CYB5, GPD2, YPL088W, SRL4, FUS3, SIP4

RT-PCR - wt vs TF mutant (indirect evidence; da Silva 2018, PMID 30025855). Strain BY4741. Condition: YPD + 5 mM arsenic. Genes negatively regulated (1):
LEU1

RT-PCR - wt vs TF mutant (indirect evidence; da Silva 2018, PMID 30025855). Strain BY4741. Condition: YPD + anoxia. Genes positively regulated (2):
ISU2, TAH18

lacZ - wt vs TF mutant (indirect evidence; Li 2020, PMID 31896574). Strain W303. Condition: CM medium treated with 0.005% H2O2 for 2 h. Genes positively regulated (1):
MMT1

RT-PCR - wt vs TF overexpression (indirect evidence; PMID 36504777). Strain BY4741. Condition: SD medium. Genes positively regulated (4):
YCF1, SOD1, ATR1, FLR1

RT-PCR - wt vs TF mutant (indirect evidence; PMID 36504777). Strain BY4741. Condition: SD medium + H2O2. Genes positively regulated (2):
SOD1, FLR1

RT-PCR - wt vs TF mutant (indirect evidence; PMID 38539794). Strain BY4741. Condition: YPD medium + 4.2g/L acetic acid. Genes positively regulated (4):
SRX1, SIP18, YDJ1, RGS2

RT-PCR - wt vs TF mutant (indirect evidence; PMID 38539794). Strain BY4741. Condition: YPD medium + 5mM H2O2. Genes positively regulated (4):
SRX1, SIP18, YDJ1, RGS2

lacZ - wt vs TF mutant (indirect evidence; Stephen 1995, PMID 7565103). Strain S288c. Condition: response to oxidative stress (1h treatment with H2O2); cells grown aerobically to early exponential phase. Genes positively regulated (2):
TRX2, SSA1

Northern blot - wt vs TF mutant (indirect evidence; Stephen 1995, PMID 7565103). Strain S288c. Condition: response to oxidative stress (1h treatment with H2O2); cells grown aerobically to early exponential phase. Genes positively regulated (1):
GSH1

lacZ - wt vs TF overexpression (indirect evidence; Wu 1994, PMID 7915005). Strain S288c. Condition: SD medium; mid-log phase. Genes positively regulated (1):
GSH1

lacZ - wt vs TF mutant (indirect evidence; Gounalaki 1994, PMID 8076599). Strain S288c. Condition: heat shock (38ºC). Genes positively regulated (1):
TPS2

Northern blot - wt vs TF mutant (indirect evidence; Kuge 1994, PMID 8313910). Strain S288c. Condition: growth in SD medium with t-butyl hydroperoxide. Genes positively regulated (1):
TRX2

Northern blot - wt vs TF mutant (indirect evidence; Grant 1996, PMID 8843443). Strain S288c. Condition: Cells were grown to OD of 1 and RNA extracted. Genes positively regulated (1):
GLR1

Northern blot - wt vs TF mutant (indirect evidence; Morgan 1997, PMID 9118942). Strain S288c. Condition: oxidative stress. Genes positively regulated (2):
TRR1, TRX2

 (Alarco 1997, PMID 9235926). Strain S288c. Genes regulated, sign not stated (1):
FLR1

lacZ - wt vs TF mutant (indirect evidence; Coleman 1997, PMID 9287330). Strain S288c. Condition: YPD medium; mid-log phase. Genes positively regulated (1):
ATR1

Microarray analysis - TF Over-expression vs WT (indirect evidence; DeRisi 1997, PMID 9381177). Strain DBY7286. Condition: Cells from an exponentially growing culture of yeast were inoculated into fresh medium and grown at 30°C for 21 hours. Genes positively regulated (17):
FRM2, AAD3, AAD6, OYE2, AAD10, OSI1, ECM4, GTT2, YLR460C, YML131W, ATR1, YAP1, AAD14, AAD15, MDH2, OYE3, FLR1

Northern blot - wt vs TF mutant (indirect evidence; Lee 1999, PMID 9988687). Strain S288c. Condition: Oxidative stress - Yeast cells from overnight culture were diluted to an OD600 of 0.01 in SC medium and incubated with shaking at 30 °C until they reached an OD of 0.3. The cells were then aliquoted and incubated in the absence or in the presence of t-BOOH (0.2 mM) for 20 min. Genes positively regulated (1):
AHP1

Microarray analysis - wt vs TF mutant (indirect evidence; Dumond 2000, PMID 10844671). Strain W303a. Condition: Exponential cells grown in galactose minimal medium followed by oxidative stress (0.4mM H2O2). Genes positively regulated (47):
PGK1, GLT1, TPI1, HXT7, HXT6, TRR1, PRB1, HSP12, PRE9, TRX2, PUP2, ENO1, CUP1-1, CUP1-2, ENO2, DAL2, LYS1, GSH1, PRE3, TDH2, SOD1, GPM1, RPT1, CWP2, FBA1,
PTM1, RPL40B, UBI4, HSP104, SSA2, TRX1, PDC1, GAL2, XDJ1, ASP3-2, ASP3-3, ERV25, GAS1, SEC12, MDH2, ADH1, HSP82, GLR1, ASN1, DPM1, TDH1, LYS20

Microarray analysis - wt vs TF mutant (indirect evidence; Haugen 2004, PMID 15575969). Strain BY4741. Condition: Synthetic complete medium after 2h exposure to 100 microM AsIII (30.C). Genes positively regulated (157):
ALG7, GPX2, HAB1, BIK1, HBN1, FRM2, GIT1, YCR099C, EMA35, YCR102C, ADH7, THI13, AAD4, YDL242W, YDL241W, YDL218W, SFA1, NRP1, NDE2, YDR131C, MRX16, YCF1, TRR1, TRP4, YDR355C,
SPC110, YPR1, TSA2, GRX2, KRE28, MAK10, AFG1, SPT15, THI5, AAD16, AAD6, AGP3, ZNF1, OSW7, SUT1, RCK1, NBP35, SER2, TRX2, HSV2, YHB1, SPG1, SOD2, OYE2, YHR180W,
AIM18, IMA3, SDL1, DCG1, IMA4, YJL220W, HXT9, YJL218W, CYC1, URA8, SOD1, IBA57, AAD10, THI11, FAT3, YKL107W, CYT2, SRX1, MDH1, HOT13, YKL083W, OSI1, YKL070W, YKL069W, MMO1,
PHD1, MRS4, LAS1, PAM17, CCP1, GPT2, DRE2, ECM4, MSA2, VPS501, AYT1, GTT2, YLL056C, YLL054C, NRS1, RPL10, YLR076C, FMP25, YLR108C, HOG1, MAS1, SHH4, YLR297W, MRPL15, YLR460C,
ATR1, RPM2, TSA1, YOX1, YAP1, MSN2, YMR090W, YMR172C-A, SIP18, MMT1, RSN1, ADH6, THI12, MDJ2, YNL234W, VID27, RIO2, RHO5, YNL179C, TDA7, YNL174W, MDG1, FPR1, YNL134C, SNN1,
AIF1, IMA2, HXT11, GRE2, YOL150C, DCP1, MSN1, ASE1, RPB8, ISU2, FIT3, MRPL40, COX10, OYE3, PPT2, GLR1, ALD6, TAH18, ROX1, RDS3, ARR2, ARR3, MDM10, UBP13, COQ1,
GPI18, DSF2, FLR1, IKS1, LYS20, YER053C-A, HXT12

Microarray analysis - wt vs TF mutant (indirect evidence; Lucau-Danila 2005, PMID 15713640). Strain S288c. Condition: YPD medium + 20 mg/L benomyl. Genes positively regulated (84):
GPX2, PCA1, YCP4, YCR101C, SFA1, YDL124W, KIN28, RTK1, GPD1, PST2, YCF1, HSP42, YDR338C, TRR1, RIB3, GRX2, DLD3, AFG1, SPI1, TMT1, AAD16, MDJ1, HSP12, ARO5, YGL114W,
TRX2, ZPR1, AIM17, STE20, YHI9, CUP1-1, CUP1-2, RTC3, ECM14, GND1, AIM46, IMA3, YIL032C, GSH1, HUL4, DAN4, YKL123W, APE1, YKL070W, MET14, MRS4, YKR070W, DRE2, OMA1, HSP104,
YLR030W, CPR6, CDD1, MET17, ERO1, ADI1, CCS1, DDR48, YMR173W-A, FPY1, YMR315W, ZWF1, NCE103, SIS1, YNR068C, AIF1, IRA2, STI1, CIN5, CYC2, ORT1, YRR1, RCN2, MBF1, CSM4,
OYE3, GLR1, YDC1, ALD6, YPR027C, MET16, RIB1, YBR085C-A, LYS21

Microarray analysis - wt vs TF mutant (indirect evidence; Dubacq 2006, PMID 16328372). Strain S288c. Condition: YPD medium + 200mM hydroxyurea. Genes positively regulated (67):
GPX2, YCR102C, AAD3, AIT1, SFA1, YDL124W, MRX16, CTA1, TRR1, GRX2, HSP31, AAD16, AAD6, NMA2, KSS1, TRX2, CPD1, SOD2, OYE2, AIM46, CYC1, SOD1, IBA57, AAD10, APE1,
CYT2, SRX1, OSI1, NFU1, YSR3, CCP1, GPT2, DRE2, ECM4, GTT2, YLR108C, AHP1, YLR460C, YML131W, TSA1, YAP1, CCS1, YMR090W, DDR48, YMR173W-A, YMR315W, AAD14, ZWF1, YNL208W, MDG1,
YNL134C, AAD15, GRE2, YOL150C, SMF1, GSH2, YRR1, YOR225W, ISU2, AFT2, GLR1, ROX1, MET16, PRX1, FLR1, LYS20, LYS21

Microarray analysis - wt vs TF mutant (indirect evidence; Horan 2006, PMID 16710843). Strain W303-1B. Condition: Cells harvested 60 min after treatment with 3 mM NO donor (Z)-1-[2-(2-aminoethyl)-N-(2-ammonioethyl) aminodiazen-1-ium-1,2-diolate (DETA NONOate). Genes positively regulated (45):
PHO5, MAL32, YCL042W, GPM2, VTC5, FRD1, RGI1, AAD6, IGD1, IMA1, WSC4, YHK8, SUC2, OSM1, SRY1, SRX1, OSI1, GLG1, FRE8, HAP1, GSY2, YML131W, ATR1, SNO4, YGP1,
EGO4, MAN2, HPF1, PKH2, YOL057W, LAG2, GLO4, OYE3, CMR3, GPH1, GDH3, BDH1, PHO11, PRX1, FLR1, YRO2, HSP26, AAC3, TDH1, SUC4

Microarray analysis - wt vs TF overexpression (indirect evidence; Chua 2006, PMID 16880382). Condition: Cells grown in selective medium supplemented with 2% raffinose before induction with 2% galactose for 3 h. Genes negatively regulated (170):
YBR090C, AMN1, TOS1, MAL32, HMLALPHA2, MAK31, ATG15, HMRA2, HMRA1, RBS1, CDC36, MCD1, DAD1, PST1, HTB1, YDR239C, AMD2, HXT7, ESF1, NCB2, YHP1, KRE28, SIT1, CIN8, PMP2,
CHZ1, FIR1, ACA1, RNR1, DOT6, FTR1, GNA1, BLM10, ULI1, RPL29, GPG1, SCW11, TEL2, CLB6, MAL12, ARN1, GUT1, VMA22, HXT4, HXT1, ERP5, RTT107, KEL1, TDA11, NIT1,
GUT2, SIM1, HOP1, RGI2, DAL2, REE1, ELO1, SWE1, GLG2, ASF1, MEF2, CYC1, NNF1, JEN1, HAP4, HSL1, CWP1, MDH1, RRP14, YKL069W, PHD1, IXR1, ECM9, DAD2, PTR2,
MLP1, COX17, IZH3, YLR036C, ZRT2, ACS2, RNH203, ASP3-1, ASP3-3, ASP3-4, YLR161W, ATG38, NEJ1, RPS30A, EXG1, SPH1, TMA10, GAS2, CTF3, RPL31B, PHO84, MDM1, CYB2, TSA1, NSE5,
AIM34, PLB2, FET3, PDS5, GAT2, CIN4, PAH1, GCV2, CLN1, CUS1, FET4, TOS6, PCL1, CAF120, ATX1, KAR1, ALF1, MEP2, FYV6, NRK1, SPC98, NIS1, SUN4, HHT2, HHF2,
ATO2, NRM1, ACC1, HUB1, BRE5, BIO4, ENB1, HXT11, INO4, HTZ1, CSI2, CYT1, AFI1, SMP3, RPS30B, ABP140, SRL1, YOR268C, YOR302W, RRG7, SPS4, SFG1, TEA1, TYE7, YPL277C,
YPL264C, CLN2, APL5, CUP9, HHO1, SUR1, CIP1, DIB1, ISR1, URN1, BDH1, GCV3, FUI1, ACH1, HTA2, HTB2, HHF1, RPS11B, SRS2, GYP6

Microarray analysis - wt vs TF overexpression (indirect evidence; Chua 2006, PMID 16880382). Condition: Cells grown in selective medium supplemented with 2% raffinose before induction with 2% galactose for 3 h. Genes positively regulated (139):
FES1, SSE2, HSP30, YCR102C, INH1, RDI1, RPN4, CPP3, CTH1, ENT5, CPR1, HSP42, AHA1, RAD34, NKP1, NUG1, EDC2, SHC1, SSA4, SPI1, MDJ1, GCN20, COS12, SEC15, HOS2,
ATG1, MPT5, SAE2, CUP2, RSM23, ARC1, LSG1, MF(ALPHA)2, PRM8, TIF4632, PNC1, MPO1, MCY1, YGR026W, GSC2, MEP1, ASN2, UTP8, BTN2, ECL1, NAT2, CYS4, CHO2, ZPR1, SLI1,
RTA1, CRM1, AZR1, CPD1, SOL4, RIE1, SAY1, RNH70, BGL2, SBP1, ERC1, YHK8, FSH1, RTC3, BZZ1, OYE2, ERG9, PRM5, ROQ1, YJL132W, ALB1, PIR3, OSI1, HSP104, SSA2,
PDC1, PER33, EMP46, YLR108C, DIP2, PDC5, HRD3, MAP1, SSP120, HSP60, BOP2, COS3, YML131W, ERO1, CTK3, YML108W, YAP1, EPO1, DDR48, HSC82, RNT1, GAD1, FKS3, ADH6, HCH1,
YGP1, YNL134C, TEP1, AQR1, YDJ1, SIS1, ARE2, GRE2, PAP2, COQ3, DDR2, OPI10, SIN3, SGT2, HSP10, STI1, YTM1, MBF1, HSP82, MF(ALPHA)1, OYE3, RNY1, SSE1, MRX11, ECM23,
MRL1, CUR1, YPR172W, SSA1, MST28, SWH1, MOH1, URA7, GAL7, GAL10, YRO2, TAT1, KAR2, BET4

Microarray analysis - WT vs TF Deletion (indirect evidence; Thorsen 2007, PMID 17327492). Strain W303-1A. Condition: Grown in minimal YNB medium (0.67% yeast nitrogen base) supplemented with auxotrophic requirements and 2% glucose at 30°C. Exponentially growing cells exposed to 0.2 mM sodium arsenite. Transcription factor gene deletion. Genes positively regulated (695):
SEO1, YBR090C, PHO3, PHO5, PBY1, RXT2, ALG1, YSA1, MUD1, YBR124W, PTC4, ARA1, SSE2, NPL4, SEC66, SMY2, UMP1, SWD3, YBR184W, AIM4, MSI1, PYC2, ROT2, OM14, GPX2,
RRT2, PAF1, DUG2, APE3, BSD2, PRD1, PEX34, KTA1, PDI1, YCL042W, GID7, GRX1, MXR2, STE50, FRM2, CDC10, YCP4, CIT2, YCR006C, PGK1, POL4, MAK32, FEN2, RBK1, PER1,
TVS1, SOL2, PTC6, AHC2, TRX3, ABP1, HMRA2, YCR102C, LRG1, YPD1, GYP7, MFG1, GCS1, GDH2, GLE1, SNF3, PAR32, UGX2, STE7, RPN5, YDL144C, CCT4, SCM3, VCX1, CDC48,
YDL124W, YDL109C, GET3, RPN6, MDH3, YET3, BDF2, PEX19, YDL057W, PRP11, CDC7, NOP1, GRX6, RPT2, PTC1, MED2, ATP16, NTH1, SOK1, GCV1, EHD3, PST1, YOS9, DOA4, PAA1,
TPS2, SED1, AFR1, SLU7, UBC13, GRX3, TVP15, YDR124W, ECM18, SWF1, KGD2, YDR154C, RPA14, CWC15, STB3, SUP35, RSM24, UBC1, SDH4, CDC1, SND1, HST4, RKM2, SPC19, MSS4,
CRF1, SNU56, BUD26, PEX5, YDR250C, DIN7, HEL2, MSW1, GLO2, DON1, RNH202, DPP1, PRO1, SRB7, RAD34, YDR344C, TRR1, YPR1, FRQ1, ARO10, RVS167, IAT4, RPT3, DIT1, DYN2,
THI74, LRS4, ECM11, TSA2, TFB3, STP1, UGO1, PEX29, PHO8, VPS60, PUF6, SAM2, GRX2, SLF1, EMI2, GRH1, URC2, APA2, CAB1, HSP31, YEL077C, YEL074W, DLD3, PRB1, PCM1,
FRD1, YEF1, RAD23, ECM10, FMP52, PRE1, RPN3, SMB1, YER034W, PHM8, KRE29, MXR1, ACA1, RSM18, HOM3, PCL6, THO1, RGI1, YER076C, YER079W, AIM9, SER3, MET6, PUP3, RAD51,
SSA4, YCK3, GDI1, MAG1, DDI1, SPI1, BMH1, PDA1, FMP10, YFL067W, YFL066C, YFL065C, SNZ3, THI5, AQY3, DAK2, ALR2, SWP82, FET5, YFL040W, ACT1, YPT1, HAC1, CAK1, BST1,
GAT1, MDJ1, HSP12, YFL006W, YPI1, RPN11, UBP6, AIP5, IGD1, YFR018C, CSS2, BNA6, PRE4, RPN12, ZRT1, PDE1, ADE57, YIP4, STR3, GTS1, ATG1, YGL176C, AIM14, ARI1, AMS1,
PEX14, MRM2, GPG1, NBP35, MMS2, KXD1, HSF1, AFT1, PRM8, RPT6, ALG13, YGL039W, PNC1, CUL3, STF2, SEC9, YGR011W, UGA1, DPC29, MUP1, VHT1, YGR069W, PIL1, PDC6, CTT1,
VAS1, CLD1, PRE9, LSB1, BTN2, ECL1, GPC1, GTO1, CBP4, RNR4, TFG1, PMT6, ADE3, TRX2, PHB2, YHB1, SOL4, RIE1, NOP19, PUP2, CAB4, BGL2, BIO2, ARN2, ARN1,
MUP3, SBP1, WSC4, RIM4, AIM17, ETP1, MRP4, HSE1, SOD2, YSC84, YSC83, RPN1, DAP2, YHR033W, PIH1, NEL1, BRL1, CUP1-1, YHR054C, CUP1-2, RSC30, RRP3, PPE1, LAM4, SAM35,
RTC3, YNG2, MSR1, HXT5, PAL2, SBE22, GRE3, YHR112C, LSM12, YHR125W, YHS7, ARO9, YHR138C, YHR140W, CHS7, DCD1, YHR145C, CRP1, SKG6, RTT107, LAM1, YAP1801, PRP8, CDC23, CTR2,
FMO1, PFS1, IKI1, ERG9, CTF8, AIM18, AIM46, RPN10, CRG1, YHR210C, PHO12, POT1, GUT2, SLN1, OM45, KGD1, AYR1, PRM5, HIS5, YIL108W, MOB1, SLM1, BMT5, AVT7, AIM19,
RPN2, SER33, MAM33, FIS1, YRB2, ARC15, YIL060W, MET30, BCY1, SSM4, RPB3, FAF1, TIR3, DOT5, EPS1, SGN1, AIM21, YAP5, INA22, MND2, DAL4, LYS1, IRC24, HYR1, GTT1,
HXT9, NUC1, SOP4, ATP12, YJL175W, TPK1, PIR5, HSP150, CIS3, TIM17, RPB4, YUR1, MRS3, YJL132W, AIM23, PBS2, SPT10, ASF1, CCT7, IME2, GSM1, MEF2, GSH1, LSB6, CHS6,
MRPL49, YJL028W, RNR2, BBC1, CCT3, CCT8, PRE3, APL1, MET3, TES1, VPS55, SSC1, UTR1, CCT5, ARP3, TOR1, NPA3, YJR096W, YJR098C, SOD1, YJR115W, STE24, MET5, HOM6, YJR142W,
BAT2, AAD10, SOR1, COS5, FRE2, DOA1, MNN4, PIR1, PIR3, NNR2, MCR1, RPT1, MRP8, SBA1, HAP4, APE1, YPF1, CWP1, YJU3, MDH1, SMY1, OSI1, MPE1, NFU1, PTM1,
UGP1, TUL1, PAN3, SKA1, ATP7, PUT3, ARC19, CAP1, MET14, FPT1, YPT52, MET1, SDH2, HSP104, SSA2, POM33, KNS1, ADE16, PDC1, SHM2, ALT1, ICT1, AHP1, TML25, PDC5,
PUT1, PEP3, MAS1, TFS1, SAM1, MMR1, PBA1, HMX1, ENT2, FRE1, CPR6, YLR217W, YLR225C, HAP1, GSY2, HSP60, LCB5, DCS1, CMG1, GUF1, ECM38, MET17, ACO1, UBC12, CWC24,
PEX30, YLR345W, NIT3, LUG1, ADE13, SSQ1, REH1, CCW14, YLR460C, MSC1, PGA3, TSL1, PRE8, UFO1, DAK1, GLO1, ADI1, UBX4, ABF2, SNZ1, PGM2, MGR3, ADE17, YIM1, ALD3,
DDR48, YMR173W-A, GCV2, SPG5, CLN1, ORA1, FUS2, GAD1, GFD1, DSK2, JNM1, PRC1, PRE5, YMR315W, SNZ2, AAD14, RFA2, PRM1, ZWF1, YNL234W, ADE12, YNL208W, MDG1, NSG2, YNL150W,
YNL134C, MET4, APP1, YNL092W, NCE103, ABZ1, ARC35, BDS1, ENB1, GRE2, SHR5, ZEO1, PHM7, ATG19, SDH5, MET22, PRE6, GAS5, SGT2, ROD1, YOR019W, STI1, PEP12, GLO4, CUE5,
LPL1, RPT5, GCY1, YOR131C, DDP1, YRM1, DCS2, MPC54, AIM41, PUS7, RPT4, GCD1, RPN8, RDL1, YOR338W, PRE10, ALD4, AMF1, YPL247C, OXR1, NAB3, MLH3, PET20, PEP4, SSE1,
ATG21, LSP1, ULA1, UBA3, GRS2, YPR084W, RPN7, RRG8, SUE1, MET16, HPA2, ARR2, ARR3, ACS1, GCV3, PRP45, SNC1, SAW1, TPD3, CYS3, SSA1, RFA1, ADE1, OSH1, YBL109W,
MIX23, ATG8, SSA3, PRX1, SHP1, SEC17, PIM1, ACH1, IPP1, HMT1, ATP3, YBR053C, YRO2, ALG14, YBR071W, HSP26, YBR075W, SEC18, UBC4, APQ13, UTP18, YJL068C, YJL067W, MRPL8, BNA3,
YHC3, IKS1, LOG1, PEP8, SDH9, LOH1, SNX4, KAR2, YJR026W, YML045W, YML040W, HXT12, YBL005W-A, YBR012W-A, YBL101W-A, YCL020W, YMR046C, YMR051C, YFL013W-A, YKR035C

Microarray analysis - WT vs TF Deletion (indirect evidence; Thorsen 2007, PMID 17327492). Strain W303-1A. Condition: Grown in minimal YNB medium (0.67% yeast nitrogen base) supplemented with auxotrophic requirements and 2% glucose at 30°C. Exponentially growing cells exposed to 0.2 mM sodium arsenite. Transcription factor gene deletion. Genes negatively regulated (791):
YBR089W, VPS15, YMC2, RAD16, LYS2, YBR134W, MEC1, YBR137W, YBR138C, IRA1, SUP45, YBR144C, TBS1, RPB5, SLI15, AMN1, EHT1, FZO1, DTR1, RPS6B, GDT1, NTC20, RPS9B, YBR190W, RPL21A,
MED8, YBR197C, KTR4, BEM1, DER1, KTR3, FTH1, DUR12, YBR224W, ABD1, ERT1, THI2, YBR242W, YBR259W, RGD1, YPT10, TSC10, RIF1, SNF5, MAL33, MAL32, PAU24, COS2, YCL068C, SRO9,
GFD2, AGP1, KCC4, LEU2, ILV6, RER1, SAT4, PMP1, YCR043C, YCR050C, THR4, SED4, YCR087W, PAU3, AAD4, YDL241W, OST4, HO, TRM8, GGC1, RPL35A, UFD2, VMA1, RPL41A, GLT1,
YDL163W, SAS10, CRD1, RPL35B, RPP1B, UBP1, HEM25, POL3, SUB2, RPS16B, RPL13A, RPP1A, RPL31A, BRE1, IDP1, UBC9, SYO1, RPS29B, TSR1, USO1, PSA1, MCH1, YRB1, SNQ2, RPL4B,
PSF1, FYV1, RPS11A, REG1, ARO3, KRS1, DBF4, MAK21, RPS13, SSS1, DNF2, YDR094W, DOP1, MKC7, SWI5, YDR157W, HSP42, CSN9, SCC2, UPS3, MSS116, MNN10, MET32, PEX10, CIA1,
RRP45, PFU1, SWA2, ASP1, MRPL35, UBX5, SWR1, ESF1, YRA1, RPP2B, EFT2, SXM1, YDR417C, RPL12B, YDR433W, PPM1, RPS17B, RPS18A, GUK1, RPL27B, PRP3, ITR1, RPL37B, YDR514C, PAD1,
PAU10, YEL073C, RPL12A, MAK10, GLY1, UTR2, HYP2, VMA3, SNU13, URA3, PXP1, MIT1, NOP16, PMI40, NUG1, NTF2, FAA2, SBH2, PRO3, CHO1, ARB1, SAH1, ERG28, HIS1, RPL34A,
FCY21, GPP2, MOT2, ARG56, RPS24A, AST2, RPS8B, FLO8, RPL23B, GLO3, RSP5, NSA2, COM2, RPS26B, PMD1, SPT15, YER158C, DNF1, SEC53, RPL22B, MIL1, RIM15, STE2, FRS2, BLM10,
VTC2, SPB4, GCN20, RPL2A, GUS1, ARO8, EMP24, GCN1, RPS26A, NUT1, ARO2, RPL9A, YGL140C, RPL1B, ITC1, CWC23, SOH1, SCS3, MET13, RPS2, ARO5, RPL28, YGL102C, YGK1, VPS45,
PAN2, NUP145, MF(ALPHA)2, GUP1, HNM1, RPL7A, YGL069C, OLE1, ERV14, YGL052W, RPL24A, RPL30, PUF4, LEU1, PMA1, RPN14, CDH1, MSB2, VMA7, RPS25A, ROM1, RPL11B, CLB1, YGR114C, YGR117C,
RPS23A, VSB1, UTP8, PEX4, THI4, RPL24B, MTR3, NSR1, YGR160W, TIF4631, RBG2, UBR1, TYS1, RPS0A, CCH1, CRM1, PFK1, MES1, YGR272C, ZUO1, PAU12, RPL8A, RPS20, PRS3, RPL14B,
RPL27A, ARD1, ARG4, DED81, YHR020W, RPS27B, THR1, MED6, SSZ1, SSF1, PCL5, GAR1, FUR1, WSS1, RPL42B, IMP3, DNA2, NMD3, SPC97, ENO2, SVP26, EGD2, UTP9, RIX1, SMN1,
RPS4B, BAT1, IMD2, VTH1, UBP7, ESL1, RPL16A, TAO3, SIM1, YIL102C, RPS24B, GPP1, RPL34B, NOT3, RPL2B, FAA3, DJP1, PAN1, VLD1, FLO11, PAU15, YJL225C, VTH2, PEX2, YJL202C,
ACO2, RPS14B, RPS22A, RPL39, BUD19, RPL17B, SWI3, JJJ2, VPS35, RPA34, TIF2, RPS21B, URA2, ALB1, UTP10, YJL107C, SAP185, GPI14, ILV3, GEA1, RAV1, HUL4, URB2, ANB1, RPA12,
LIA1, YJR071W, BUD4, ADO1, CPA2, RPS5, RPS4A, YJR146W, URA1, LOS1, DPH2, SPE1, FAS1, PRS1, RPL17A, SNU114, MCD4, RPS27A, RPC25, LTV1, CMC1, CWP2, RRP14, TEF4, VMA5,
DHR2, YKL070W, NUP100, TMA19, DEF1, YKL030W, SPT23, RPL14A, RSC4, SHB17, DYN1, RHO4, RPS21A, TIF1, SIS2, RPF2, DAD2, SRP40, RPL40B, ESL2, YLL065W, YBT1, RPL8B, PAU17, DPS1,
PUF3, PSR1, DRS1, ORC3, RLP24, SDO1, RPL15A, RIC1, TRX1, RPS0B, RPL22A, BUD28, SND2, RFU1, RPL10, YLR076C, BOS1, EMP70, IOC2, APC2, GID11, STM1, ACS2, YLR159W, YLR161W,
YLR162W, RPS31, UPS2, YLR171W, DPH5, CBF5, RPL37A, NOP56, YLR198C, FAR10, RCK2, YEF3, RED1, RPS28B, DBP9, YLR278C, CTS1, HRI1, YLR317W, RPL38, RPS25B, YLR339C, RPP0, FKS1, RPL26A,
DIC1, RSC2, RPS22B, ELO3, YLR374C, RPS29A, DUS3, YLR402W, RPL31B, UTP21, INA1, URA4, IMD3, RPS1A, SIR3, VMA6, RPL6B, FPR4, SST2, FMP27, GAB1, YLR462W, COX14, ERG13, GTR1,
YML119W, TAF8, URA5, NUP188, UTP14, TUB1, YML082W, BET5, RPL6A, TCB3, POB3, RPS1B, IMD4, CYB2, LFT1, AMD1, RPS18B, RPS17A, APT1, SPT5, MRPL39, ERG6, CDC5, PLB1, HXT2,
TAP42, HOF1, MCM1, ERB1, SDD2, SEC14, NAM7, ADH3, NPL6, UTP15, ASC1, RPL15B, ECM16, RPL13B, RPS16A, CEP3, EAR1, ECM5, HSC82, SGS1, RPL36A, PFK2, ESC1, RRP5, RPS10B,
RNA1, YHM2, RPL20A, ADG3, FAA4, TIF11, RSN1, FCP1, RIT1, GSR1, UBP15, FKS3, PSE1, NIP1, ELP6, TGL3, YMR321C, PEX6, EGT2, YNL324W, RPS19B, RPL18B, CAF40, SEC21, POP3,
TOF1, BNI1, ALP1, DSL1, GIS2, CRS1, CWC25, SUI1, YNL226W, RAP1, SSB2, IPI3, RPS3, NOP13, YNL174W, RPL42A, MFA2, MEP2, AAH1, THO2, KRE33, DBP2, CYB5, LEU4, POL1,
RPS7B, NST1, TCB2, MKT1, NIS1, RPL16B, RPL9B, YIP3, HHT2, HHF2, RCM1, PUB1, HEF3, ACC1, MVD1, POP2, NOG2, FRE4, PDR18, YOL150C, NOP8, RIB4, CDC33, MED7, RPL25,
RPL18A, WRS1, HMI1, IRA2, GPD2, ARG1, RPS15, RPP2A, YOL014W, HTZ1, RCL1, WHI2, DBP5, CKA2, RPL3, CYT1, VAM10, BUD21, DIA2, OST3, TMA46, CMR2, RKI1, RPS7A, LEU9,
TFC7, CEX1, TRS33, PFY1, EFT1, ARP8, PNO1, PDR5, SLP1, RPS28A, GLN4, YOR169C, RPS30B, MRM1, RET1, NPT1, RPB10, RFC1, STE13, ODC2, RPB8, KIN4, RPL33B, SRL1, YOR248W,
PAC1, FSF1, YTM1, CAF20, RPS10A, ISW2, YOR309C, NOP58, RPL20B, LDB19, MYO2, PDR10, ALA1, RPA190, GDS1, VTS1, RPS12, PHR1, PAU21, PAU22, YPL277C, SAM4, DIM1, KEL3, BBP1,
YAR1, YPL238C, ALG5, NEW1, MMT2, RPL1A, PCL8, PUS1, NIP7, RKM1, ETL1, RPL7B, MEX67, CDC60, AIM44, YPL150W, NOP53, POC4, RPL33A, RPL5, NAN1, MEI5, CAR1, YPL102C, RPS6A,
RPS9A, YPL080C, RPL21B, YPL068C, CWC27, ALD6, VPS16, EGD1, PMA2, SVL3, TRM44, MET12, RRP12, RPA135, TIF6, MCM4, ATH1, YOP1, HTS1, RPL43A, YPR044C, YPR053C, SEC8, SPE3, TKL1,
YPR076W, YPR077C, DIB1, YPR099C, MRPL51, SNT309, RPL11A, RPC40, PIS1, ANT1, NAT3, RPS23B, RRP9, ASN1, TIF3, SEC23, DPM1, YPR197C, ATS1, ERP2, EFB1, PAU7, YAR070C, IMD1, YAR075W,
MRX3, RPL32, RPL23A, HOI1, BOI1, ILS1, YBL073W, RPS8A, URA7, POL12, HEK2, YBL028C, RPL19B, LSM2, POP8, HTA2, HTB2, FLR1, HHF1, HHT1, MNN2, OLA1, RPL4A, CHS2, FMP23,
RPS11B, REB1, SPT7, GWT1, DPB11, SCP160, NET1, YJL070C, YJL064W, YER160C, YEL076C-A, YER138C, YIL082W-A, LYS21, YBL101W-B, YLL044W

Microarray analysis - WT vs TF Deletion (indirect evidence; Thorsen 2007, PMID 17327492). Strain W303-1A. Condition: Grown in minimal YNB medium (0.67% yeast nitrogen base) supplemented with auxotrophic requirements and 2% glucose at 30°C. Exponentially growing cells exposed to 1.0 mM sodium arsenite. Transcription factor gene deletion. Genes positively regulated (615):
RXT2, YBR096W, VPS15, TKL2, MUD1, GRS1, TFC1, PTC4, VMA2, CCZ1, HSL7, MEC1, YBR138C, ATG42, IRA1, ARA1, TYR1, FZO1, TAF5, BEM1, PYC2, PDB1, ROT2, ARC40, ABD1,
THI2, ALG7, GPX2, ISW1, RIB5, SAF1, YBR284W, PRD1, PDI1, BIK1, FUS1, FRM2, AGP1, NFS1, STP22, CDC10, MRPL32, YCP4, PGK1, HSP30, YCR023C, SLM5, FEN2, BPH1, SNT1,
RRP43, PHO87, TAF2, PER1, RRT12, SSK22, PAT1, YCR102C, RDS1, AAD3, COS7, AAD4, LRG1, GUD1, YDL218W, MGT1, GGC1, ARF1, UFD2, PPH22, VMA1, DLD2, SFA1, ATG9, CDC48,
ATG20, MSS2, QRI1, DUN1, RPN6, PEX19, ARP2, RTK1, RPN4, OSH2, RPT2, YRB1, RCR2, RAD57, PST2, MRH1, ARO3, EHD3, ENA5, ENA2, ENA1, BAP3, DET1, CDC34, UBC5,
DOA4, GIS1, KIN1, ARO1, MTC5, SAC6, MRX16, YCF1, DOP1, CTH1, SDH4, YDR187C, CCT6, SLY1, MSS116, TCP1, GTB1, CRF1, SIR4, SEC26, MNN10, TRS23, PEX3, MSN5, MRX8,
MRPS28, TRR1, TRP4, YPR1, FRQ1, EFT2, ARO80, SNX41, RPN9, CYM1, YDR433W, GPI17, PPZ2, SSN2, TSA2, YDR476C, SNF1, DIG2, RIB3, PLM2, PSP1, EMI1, GRX2, SLF1, HSP31,
RMD6, NPR2, PRB1, PCM1, MAK10, AFG1, FRD1, RAD23, RIP1, YEL023C, YEA4, PMI40, YND1, AFG3, SRB4, SER3, PTC2, TRP2, SSA4, RTT105, NUP157, AVT6, RSP5, COM2, PMD1,
GDI1, COX15, MAG1, DDI1, UBP5, SPT15, RAD4, PAB1, BRR2, ECM32, PDA1, PUG1, YER189W, YFL064C, AAD16, AAD6, AGP3, ACT1, TUB2, BST1, LPD1, MDJ1, WWM1, YFL006W, OSW7,
